OptFlux repository model iMG746: Methionine Metabolism
Organism: an organism that the file does not name
8 reactions and 10 genes.

reaction | equation | compartment | EC | gene rule | PMID
AHC: adenosylhomocysteinase | S-Adenosyl-L-homocysteine + H2O ⇌ Adenosine + L-Homocysteine | cytoplasm | - | Mbar_A3251 | -
METS: methionine synthase | 5-Methyltetrahydrofolate + L-Homocysteine → L-Methionine + 5-6-7-8-Tetrahydrofolate | cytoplasm | 2.1.1.13 | Mbar_A1022 or Mbar_A1023 | -
METAT: methionine adenosyltransferase | ATP + H2O + L-Methionine → S-Adenosyl-L-methionine + Phosphate + Diphosphate | cytoplasm | 2.5.1.6 | Mbar_A1313 or Mbar_A1862 | -
METGL: methionine g lyase | H2O + L-Methionine → 2-Oxobutanoate + Methanethiol + Ammonium | cytoplasm | 4.4.1.11 | Mbar_A3023 | -
METTRS: Methionyl tRNA synthetase | ATP + L-Methionine + tRNA-Met → AMP + L-Methionyl-tRNA-Met + Diphosphate | cytoplasm | 6.1.1.10 | Mbar_A0543 | -
FMETTRS: Methionyl tRNA formyltransferase | 10-Formyltetrahydrofolate + L-Methionyl-tRNA-Met → N-Formylmethionyl-tRNA + H + 5-6-7-8-Tetrahydrofolate | cytoplasm | 2.1.2.9 | Mbar_A0915 | -
HSERTA: homoserine O trans acetylase | Acetyl-CoA + L-Homoserine ⇌ O-Acetyl-L-homoserine + Coenzyme-A | cytoplasm | 2.3.1.31 | Mbar_A2428 | -
AHSERL2: O acetylhomoserine thiol lyase | O-Acetyl-L-homoserine + Hydrogen-sulfide → Acetate + H + L-Homocysteine | cytoplasm | 2.5.1.49 | Mbar_A2427 | -